A pathway curated in 18 organisms.

Members:
- Trichodiene synthase (EC 4.2.3.6), 18 proteins: (2E,6E)-farnesyl diphosphate = trichodiene + diphosphate
- Cytochrome P450 monooxygenase TRI4 (EC 1.-.-.-), 2 proteins
- Cytochrome P450 monooxygenase TRI1 (EC 1.-.-.-), 1 protein
- Trichothecene 3-O-acetyltransferase TRI101 (EC 2.3.1.-), 1 protein
- Trichothecene C-15 hydroxylase (EC 1.-.-.-), 1 protein
- Cytochrome P450 monooxygenase TRI13 (EC 1.-.-.-), 1 protein
- Core trichothecene cluster (CTC) protein 15, 1 protein
- Trichothecene 8-O-acetyltransferase (EC 2.3.1.-), 1 protein
- Trichothecene 15-O-acetyltransferase TRI3 (EC 2.3.2.-), 1 protein
- Acetyltransferase TRI7 (EC 2.3.1.-), 1 protein
- Trichothecene C-3 esterase (EC 3.1.1.-), 1 protein
- Trichothecene C-4 hydroxylase (EC 1.-.-.-), 1 protein
- Trichothecene O-acetyltransferase TRI3 (EC 2.3.2.-), 1 protein

Pathway: trichothecene biosynthesis (sesquiterpene biosynthesis).
